SGCA (sarcoglycan, alpha (50kDa dystrophin-associated glycoprotein))
Signalling relations curated in SPIKE. Organism: Homo sapiens.

- Member of: Sarcoglycan complex  (complex)
- Interacts with: BGN (IP) [PMID 16189514]; GRB2 (IP) [PMID 16189514]